MNXR105456: Virtual reaction/potential definition

Reaction: ATP-energy + ADP + phosphate = ATP + H2O
Not balanced or not checked.
Compounds:
- ATP-energy (MNXM164571; biggM:HC02111)
- ADP (MNXM40333; chebi:456216), C10H12N5O10P2, charge -3, SMILES NC1=NC=NC2=C1N=CN2[C@@H]1O[C@H](COP(=O)([O-])OP(=O)([O-])[O-])[C@@H](O)[C@H]1O
- phosphate (MNXM9; chebi:43474), HO4P, charge -2, SMILES [H]OP(=O)([O-])[O-]
- ATP (MNXM3; chebi:30616), C10H12N5O13P3, charge -4, SMILES NC1=NC=NC2=C1N=CN2[C@@H]1O[C@H](COP(=O)([O-])OP(=O)([O-])OP(=O)([O-])[O-])[C@@H](O)[C@H]1O
- H2O (WATER; mnx:WATER), H2O, charge 0, SMILES [H]O[H]

The same reaction in each source database:
- BiGG r1319 (Virtual reaction/potential definition): ADP C10H12N5O10P2 + Phosphate + ATP-energy = ATP C10H12N5O13P3 + H2O H2O
- BiGG r1320 (Virtual reaction/potential definition): ADP C10H12N5O10P2 + Phosphate + ATP-energy = ATP C10H12N5O13P3 + H2O H2O
